Pathway figure: Temperature Regulation of Anthocyanin Biosynthesis via MYB-bHLH-WD40 Complex in Apple
Paper: Research Advances in the Synthesis and Regulation of Apple Anthocyanins. Haidong Bu, et al. Biology (Basel). 2025 Oct;14(10). PMC12561500, F4

Caption: Temperature Regulation of Anthocyanin Biosynthesis via MYB-bHLH-WD40 Complex in Apple. (A) Low temperature promotion pathway: Low temperature and UV-B radiation induce phosphorylation of MdbHLH3, enhance MdBBX20 expression, and promote MdHY5-MdBBX20 interaction. These signals converge to enhance the activity of MBW complex (e.g., MdMYB1-MdbHLH3-WD40), which activates structural genes (MdDFR, MdUFGT, CHS, ANS) and transcription factors (MdMYBPA1). MdbHLH33 binds to the Low-Temperature Response (LTR) element in MdMYBPA1 promoter, shifting biosynthesis from proanthocyanins to anthocyanins. Concurrently, MdMYB23 activates MdCBF1/2 and MdANR, enhancing proanthocyanin biosynthesis and cold tolerance. (B) High temperature suppression pathway: High temperature induces expression of repressors MdBZR1 and MdLBD37, which form a positive feedback loop to reinforce each other’s expression. This repressor complex inhibits anthocyanin pathway genes and potentially disrupts MBW complex stability. High temperature also suppresses key activators (MdMYB10) and accelerates anthocyanin degradation, leading to reduced pigmentation
